PCDHGA3
Type: protein
Organism: Homo sapiens
Identifier: Q9Y5H0
Protein name: Protocadherin gamma-A3

Curated causal relations that act on it:
- PCDHA10 (Protocadherin alpha-10) up-regulates the activity of PCDHGA3 by binding.
  Evidence (PMID 16697637; Homo sapiens, central nervous system): The clustered protocadherins comprise the largest subfamily of the cadherin superfamily and are predominantly expressed in the nervous system. Pcdh-alpha proteins interact with beta1-integrin to promote cell adhesion. They also form oligomers with Pcdh-gamma proteins at the same membrane sites.
- PCDHA2 (Protocadherin alpha-2) up-regulates the activity of PCDHGA3 by binding.
  Evidence (PMID 16697637; Homo sapiens, central nervous system): The clustered protocadherins comprise the largest subfamily of the cadherin superfamily and are predominantly expressed in the nervous system. Pcdh-alpha proteins interact with beta1-integrin to promote cell adhesion. They also form oligomers with Pcdh-gamma proteins at the same membrane sites.